pitx3 (ZFIN:ZDB-GENE-041229-4)
GO-CAM causal activity model. Organism: Danio rerio.

Annotated activities:
- pitx3 acts causally upstream of or within positive regulation of DNA-templated transcription [PMID 16963235]
- pitx3 acts causally upstream of or within adenohypophysis development [PMID 15728669]
- pitx3 acts causally upstream of or within endocrine system development [PMID 15728669]
- pitx3 acts causally upstream of or within lens development in camera-type eye [PMID 21698120]
- pitx3 acts causally upstream of or within lens fiber cell differentiation [PMID 15728669]
- pitx3 acts causally upstream of or within camera-type eye development [PMID 15728669]